Candidate Homo sapiens genes, from OCR of the figure and alias matching: NOTCH1, BTK, RHOA, CD40

Caption: Proposed mechanisms of BTKi-induced hypertension. Bruton tyrosine kinase inhibitors (BTKis) may promote the development of hypertension through a variety of interconnected signaling pathways. BTKi inhibition promotes the production of reactive oxygen species (ROS) through NADPH oxidase (NOX) activation, resulting in decreased endothelial nitric oxide synthase (eNOS) activity and decreased nitric oxide (NO) utilization, which triggers endothelial dysfunction. In addition, BTKI-mediated inhibition of PI3K/Akt pathway reduces eNOS activity and disrupts the balance between endothelin-1 (ET-1) and NO, further aggravating endothelial dysfunction. Inhibition of downstream MAPK signaling and NF-κB activation leads to impaired vascular smooth muscle proliferation and immunosuppression. BTKi treatment may also affect vascular homeostasis by affecting the Notch1/Dll4 signaling axis, leading to vascular dysplasia and pulmonary hypertension. Finally, activation of the RhoA/ROCK pathway leads to enhanced smooth muscle contraction and vascular remodeling by reducing eNOS activity and enhancing angiotensin II (AngII) signaling. These mechanisms work together to eventually lead to endothelial dysfunction, vascular remodeling, and the development of hypertension. Image created with BioRender.com (accessed on 9 May 2025)
Paper: Investigation of the mechanism of hypertension caused by BTKi in the treatment of hematologic diseases. Jiayi Xu, et al. Front Pharmacol. 2025;16(NA). PMC12123228, F2
Pathway figure: Proposed mechanisms of BTKi-induced hypertension
